Type: chemical
Organism: Homo sapiens

Targets:
- [this chemical] down-regulates PLA2G1B by chemical inhibition. Other

Regulator: Varespladib
Identifier: CID:155815